# Tedatioxetine hydrobromide (USAN)
KEGG drug D10171

Properties:
  Formula: C18H21NS. HBr
  Exact mass: 363.0656
  Mol weight: 364.34

Efficacy:
  Antidepressant

Targets:
  SLC18A1 (VMAT1)
  SLC18A2 (VMAT2)
  HTR3
  HTR2C

Pathways of the targets:
  Serotonergic synapse (hsa04726)

Interactions:
  Drug interaction

Class:
  Gastrointestinal agent
  DG01489  5-HT3-receptor antagonist

Classification:
  Drug groups > Gastrointestinal agent > DG01489  5-HT3-receptor antagonist > DG01311  Tedatioxetine
  Target-based classification of drugs > G Protein-coupled receptors > Rhodopsin family > Serotonin > HTR2C
  Target-based classification of drugs > Ion channels > Ligand-gated ion channels > Serotonin > HTR3
  Target-based classification of drugs > Transporters > Solute carrier family > SLC18 > SLC18A1 (VMAT1)
  Target-based classification of drugs > Transporters > Solute carrier family > SLC18 > SLC18A2 (VMAT2)

Comment:
  Fluoxetine derivatives, thioether type
  Chemical structure group: DG01311

Cross-references:
  CAS: 960151-65-9
  PubChem: 135626889
  LigandBox: D10171
